MNXR194739: reaction in the MetaNetX namespace

Reaction: Fructoseglycylglycine 6-phosphate + ADP = Fructoseglycylglycine + ATP
Not balanced or not checked.
Compounds:
- Fructoseglycylglycine 6-phosphate (MNXM1137171; sabiorkM:31393)
- ADP (MNXM40333; chebi:456216), C10H12N5O10P2, charge -3, SMILES NC1=NC=NC2=C1N=CN2[C@@H]1O[C@H](COP(=O)([O-])OP(=O)([O-])[O-])[C@@H](O)[C@H]1O
- Fructoseglycylglycine (MNXM1137172; sabiorkM:31394)
- ATP (MNXM3; chebi:30616), C10H12N5O13P3, charge -4, SMILES NC1=NC=NC2=C1N=CN2[C@@H]1O[C@H](COP(=O)([O-])OP(=O)([O-])OP(=O)([O-])[O-])[C@@H](O)[C@H]1O
EC numbers: 2.7.1

The same reaction in each source database:
- SABIO-RK 15271: ATP + Fructoseglycylglycine = ADP + Fructoseglycylglycine 6-phosphate
